Type: peptide

Targets:
GAL1 receptor [GALR1] (agonist; pKi 4.8; human; PMID 23192661)
GAL2 receptor [GALR2] (agonist; pKi 7.5; human; PMID 23192661)
GAL3 receptor [GALR3] (agonist; pKd 5.0; human; PMID 23192661)
GAL3 receptor [GALR3] (agonist, selective; pKi 5.0; human; PMID 23192661)

Ligand: M1160